# L-aminoadipate-semialdehyde dehydrogenase
KEGG ortholog K26061
Symbol: amaB

[Reactions catalysed]
  L-2-Aminoadipate 6-semialdehyde <=> L-2-Aminoadipate (R13037)

[Pathways]
  Lysine degradation (map00310)
  Metabolic pathways (map01100)
  Microbial metabolism in diverse environments (map01120)

[Modules]
  Lysine degradation, bacteria, L-lysine => D-lysine => succinate (M00960)

[Genes in model organisms]
  Mycobacterium tuberculosis H37Rv: pcd
  Pseudomonas aeruginosa PAO1: PA1027

[Cross-references]
  COG: COG1012

[References]
  Thompson MG et al. Massively Parallel Fitness Profiling Reveals Multiple Novel Enzymes in Pseudomonas putida Lysine Metabolism. mBio 10:e02577-18 (2019) doi:10.1128/mBio.02577-18
  Revelles O et al. Identification of the initial steps in D-lysine catabolism in Pseudomonas putida. J Bacteriol 189:2787-92 (2007) doi:10.1128/JB.01538-06
